Automatic matches of the figure's words to Homo sapiens gene names (unchecked): RAF1, IL2RA, IL1RN, MYD88, NMI, IL1A, CRK, SYK, ETS1, IL1R2, LYN, NCOA1, IL1B, VIL1, PPP2CA, JAK3, ETS2, NR3C1, STAM, JAK1, PILRB, RARA, IL3RA, PTPN6, RXRA, TOLLIP, SIRPA, PTPN11, YWHAZ, PELI2, CSF2RB, IL1R1, IKBKG, IRAK4, CEBPB, IRAK1, MAP3K14, CHUK, NFKB1, MAP3K7, PPP6C, RELA, MAP3K3, JAK2, MAP3K2, NCOA3, PTK2, CXCR4, NFKBIA, TRAF6, FYN, EP300, CD40, VCL, PRKCZ, PXN, IL7R, DOK2, IL4R, PIK3R2, YES1, RASA1, IRS1, PIK3R1, FES, SOCS2, DNM1, IL2, IL2RG, TEC, BCL2, SOCS3, VAV1, BAD, RAC1, IRS2, GRB2, JUN, STAT3, CRKL, MAPK1, NLK, SHB, CBL, HSP90AA1, GAB2, STAT1, CBLB, SHC1, HCK, BCL2L11, TERT, PIK3CD, YWHAB, MTOR, SOS1, PLCG1, PRKCD, PIK3CG, RPS6KB1

Caption: Only the PPIs that are predicted with novel activation/inhibition relationships are illustrated, and the other PPIs in IL signalling pathway are omitted. The green line stands for activation and the red line stands for inhibition.
Paper: Multi-label ℓ2-regularized logistic regression for predicting activation/inhibition relationships in human protein-protein interaction networks. Suyu Mei, et al. Sci Rep. 2016;6:36453. PMC5098220, Figure 3
Pathway figure: Multi-label ℓ2-regularized logistic regression for predicting activation/inhibition relationships in human protein-protein interaction networks
